hop pathway in cardiac development

Organism: Homo sapiens
Source: BioCarta (as imported by the Pathway Interaction Database) hoppathway

Outcomes:
- cell differentiation: positive regulators: NKX 2.5/SRF/GATA4
- cell proliferation: positive regulators: NKX 2.5/SRF/GATA4

Steps (the source gives no order; links and order are inferred where one step's product is used by another):

Reaction 1: Complex assembly
Equation: CSX (NKX2-5) + SRF + GATA4 → NKX 2.5/SRF/GATA4
Compartment: nucleus
Where:
  NKX 2.5/SRF/GATA4 = complex of SRF, GATA4, CSX (NKX2-5)
Leads to: cell differentiation, cell proliferation

Reaction 2: Complex assembly
Equation: SRF + HOP (HOPX) → SRF/HOP
Compartment: nucleus
Where:
  SRF/HOP = complex of SRF, HOP (HOPX)

Genes (4): GATA4, HOPX, NKX2-5, SRF